Homeodomain-interacting protein kinase Hipk promotes apoptosis by stabilizing the active form of Dronc
The homeodomain-interacting protein kinase Hipk promotes apoptosis by stabilizing the active form of Dronc. Juan Manuel García-Arias, et al. Cell Death Discov. 2026;12(NA). PMC12848060, F8

Scheme showing the interaction between Hipk and Dronc in the apoptotic pathway
